Trenbolone Acetate
Gallus gallus, Comparative Toxicogenomics Database, MeSH D014204

Interactions in context:
- Trenbolone Acetate binds to and results in increased activity of AR protein (PMID 33049310)
